LINC01934 (Homo sapiens): relations recorded in Comparative Toxicogenomics Database

LINC01934 is affected by aristolochic acid A [PMID 33212167].